Interplay between genetic driver genes identified in genetic screens in GBM and therapeutic strategies in clinical trials
Defining treatment-resistant brain cancer: Genetic screening to identify oncogene-driven immunomodulation and therapy resistance. Zachary David Myers, et al. Cancer Gene Ther. 2025 Oct 26;33(1). PMC12791019, F3

A Mechanism of action of Lomustine and TMZ combination therapy currently being evaluated in clinical trials (NCT05095376). Lomustine induces the formation of O6-ChlEtG adducts on guanine residues, which can facilitate interstrand crosslinking with cytosine, thereby obstructing DNA replication and transcription [203–205]. In contrast, TMZ primarily induces O6-MeG lesions, which, in the context of MMR proficiency, can trigger futile repair cycling. However, in many TMZ-resistant tumors, this effect is attenuated due to the high prevalence of MLH1 mutations, resulting in MMR deficiency [99, 100]. B Mechanism of action of ATM inhibition with AZD1390 currently being evaluated in clinical trials (NCT06894979). AZD1390 targets the DNA damage response activated by radiotherapy-induced DSBs. The MRN complex recognizes DSBs and recruits ATM, which phosphorylates Chk2 to initiate cell cycle arrest and DNA repair [58, 59, 206]. Chk2 further facilitates BRCA1 and BRCA2 recruitment, promoting RAD51 localization to damage sites and enabling HR sensitivity to radiotherapy [207, 208]. C Role of anti-PD1 antibody in enhancing NK cell function against GBM currently being evaluated in clinical trials with pembrolizumab (NCT06556563). Elevation of SMS drives AKT dependent, β-catenin phosphorylation which drives PD-L1 upregulation via the JAK/STAT pathway in GBM [147]. CYP19A1 depletion drives decreased TGF-β levels which are correlated with upregulation of NKG2D, enhancing cytotoxic capacity of NK cells [122, 124]. Cytotoxicity of NK cells, specifically IFN-γ production, elevates JAK/STAT-dependent expression of PD-L1 regulated by HDAC2 in GBM [179, 180]

Possible Homo sapiens genes, matched automatically to the figure's text: MLH1, BRCA1, BRCA2, RAD51, ATM, CTNNB1, SMS, CYP19A1, HDAC2, IFNG
